Organism: Escherichia coli (strain K12 / DH10B)

Member: Glycogen debranching enzyme, gene glgX (ECDH10B_3605), UniProt B1X776, EC 3.2.1.196
  Hydrolysis of (1->6)-alpha-D-glucosidic linkages to branches with degrees of polymerization of three or four glucose residues in limit dextrin.
  Function: Removes maltotriose and maltotetraose chains that are attached by 1,6-alpha-linkage to the limit dextrin main chain, generating a debranched limit dextrin.
  Evidence for the pathway: by sequence model

Pathway: glycogen degradation (glycan degradation) in Escherichia coli (strain K12 / DH10B).
